MNXR167048: reaction in the MetaNetX namespace

Reaction: malonyl-CoA (MNXM1106093) + H(+) (MNXM1) + 11-methyldodecanoyl-CoA (MNXM97246) = CO2 (MNXM13) + CoA (MNXM727276) + 3-oxoisopentadecanoyl-CoA (MNXM97100)
Mass and charge balanced.
Compounds:
- malonyl-CoA (MNXM1106093; chebi:57384), C24H33N7O19P3S, charge -5, SMILES CC(C)(COP(=O)([O-])OP(=O)([O-])OC[C@H]1O[C@@H](N2C=NC3=C2N=CN=C3N)[C@H](O)[C@@H]1OP(=O)([O-])[O-])[C@@H](O)C(=O)NCCC(=O)NCCSC(=O)CC(=O)[O-]
- H(+) (MNXM1; mnx:PROTON), H, charge 1, SMILES [H+]
- 11-methyldodecanoyl-CoA (MNXM97246; chebi:71427), C34H56N7O17P3S, charge -4, SMILES CC(C)CCCCCCCCCC(=O)SCCNC(=O)CCNC(=O)[C@H](O)C(C)(C)COP(=O)([O-])OP(=O)([O-])OC[C@H]1O[C@@H](N2C=NC3=C2N=CN=C3N)[C@H](O)[C@@H]1OP(=O)([O-])[O-]
- CO2 (MNXM13; chebi:16526), CO2, charge 0, SMILES O=C=O
- CoA (MNXM727276; chebi:57287), C21H32N7O16P3S, charge -4, SMILES CC(C)(COP(=O)([O-])OP(=O)([O-])OC[C@H]1O[C@@H](N2C=NC3=C2N=CN=C3N)[C@H](O)[C@@H]1OP(=O)([O-])[O-])[C@@H](O)C(=O)NCCC(=O)NCCS
- 3-oxoisopentadecanoyl-CoA (MNXM97100; chebi:71430), C36H58N7O18P3S, charge -4, SMILES CC(C)CCCCCCCCCC(=O)CC(=O)SCCNC(=O)CCNC(=O)[C@H](O)C(C)(C)COP(=O)([O-])OP(=O)([O-])OC[C@H]1O[C@@H](N2C=NC3=C2N=CN=C3N)[C@H](O)[C@@H]1OP(=O)([O-])[O-]

The same reaction in each source database:
- Rhea 35291: 11-methyldodecanoyl-CoA + malonyl-CoA + H(+) = 3-oxoisopentadecanoyl-CoA + CO2 + CoA
